SynGO synapse annotation of Cacna1a
Organism: Mus musculus
Type: Gene Ontology causal activity model
Rationale: Extensive immunoelectron microscopy Cav2.1 (CACNA1A) was performed. Knockout mice were used to validate specificity. "Postsynaptically, virtually all PC spines were immunoreactive for the α1A protein. Peroxidase reaction end-product for the channel subunit accumulated in dendritic spines postsynaptic to PF (Fig. 2C) and CF (Fig. 2D) varicosities." "At the electron microscopic level, the most intense immunoreactivity for the α1A subunit was found in the presynaptic active zone of parallel fibre varicosities. The dendritic spines of Purkinje cells were also strongly labelled with the highest density of immunoparticles detected within 180 nm from the edge of the asymmetrical parallel fibre-Purkinje cell synapses." Based on the known transmembrane topology of this protein, "integral component of ... membrane" term was selected.. Experimental description: M&M: "Immunocytochemistry for electron microscopy Adult male rats (n = 9), P14 wild-type and α1A-deficient mice (n = 2) were perfused with the same solutions as described for light microscopy." antibody: "A polyclonal antibody specific for the α1A subunit of P/Q-type calcium channel was produced by Alomone Laboratories (Jerusalem, Israel). Briefly, the antibody was raised in rabbits against a synthetic peptide corresponding to an intracellular loop between domains II and III (amino acid residues 865-881/CNA1/) of the α1A subunit (Mori et al., 1991; Starr et al., 1991) and then affinity purified on immobilized CNA1. "

Annotated activities:
1. activity of Cacna1a [electron microscopy, immunodetection assay: PMID 15090043]
   occurs in: postsynaptic membrane (part of cerebellum) [PMID 15090043]

Gene products: Cacna1a